Reaction class: C1y-C8x:O2a-*:C1y+C2x-C8y+C8x; C1y-C8y:*-*:C1y+C2x+O1a-C8x+C8x+O1a
KEGG reaction class RC00491 (atom-type changes at the reaction centre, the different atoms and the matched atoms)

Substrate-product pairs:
  4-Hydroxybenzoate / Chorismate

Reactions:
  4-Hydroxybenzoate + Pyruvate <=> Chorismate (R01302)

Pathways:
  Ubiquinone and other terpenoid-quinone biosynthesis (rn00130)
  Metabolic pathways (rn01100)
  Biosynthesis of secondary metabolites (rn01110)
  Biosynthesis of cofactors (rn01240)

Orthologs:
  chorismate lyase [EC:4.1.3.40] (K03181)
  chorismate lyase / 3-hydroxybenzoate synthase [EC:4.1.3.40 4.1.3.45] (K18240)
